# ADGRA2-DOCK1-ELMO2-GNB1-GNG2 complex

Organism: Homo sapiens
Source: CORUM
Cell line: HEK293T cells
Purification: anti tag coimmunoprecipitation
Reference: PMID 28600358

Subunits (5):
- DOCK1 (dedicator of cytokinesis 1): Dedicator of cytokinesis protein 1
- ADGRA2 (adhesion G protein-coupled receptor A2): Adhesion G protein-coupled receptor A2
- ELMO2 (engulfment and cell motility 2): Engulfment and cell motility protein 2
- GNG2 (G protein subunit gamma 2): Guanine nucleotide-binding protein G(I)/G(S)/G(O) subunit gamma-2
- GNB1 (G protein subunit beta 1): Guanine nucleotide-binding protein G(I)/G(S)/G(T) subunit beta-1

Functions: cell adhesion; G protein-coupled receptor signaling pathway
